# 9-cis-Retinoic acid
Organism: Homo sapiens

Receptors in cell-cell communication lists:
- RXRA (Retinoic acid receptor RXR-alpha): listed by MEBOCOST, MetaLinksDB; metabolite nuclear receptor; metabolite activation; metabolite binding; score 988
- RXRB (Retinoic acid receptor RXR-beta): listed by MEBOCOST, MetaLinksDB; metabolite nuclear receptor; metabolite binding; score 975; metabolite activation
- RXRG (Retinoic acid receptor RXR-gamma): listed by MEBOCOST, MetaLinksDB; metabolite nuclear receptor; metabolite activation; metabolite binding; score 973
- VDR (Vitamin D3 receptor): listed by MEBOCOST, MetaLinksDB; metabolite nuclear receptor; metabolite binding; score 833; PMID 15824121
- AR (Androgen receptor): listed by MetaLinksDB; metabolite binding; score 514; metabolite inhibition
- ESR1 (Estrogen receptor): listed by MetaLinksDB; metabolite binding; score 283
- ESR2 (Estrogen receptor beta): listed by MetaLinksDB; metabolite binding; score 283
- ESRRA (Steroid hormone receptor ERR1): listed by MetaLinksDB; metabolite binding; score 336
- ESRRB (Steroid hormone receptor ERR2): listed by MetaLinksDB; metabolite binding; score 283
- ESRRG (Estrogen-related receptor gamma): listed by MetaLinksDB; metabolite binding; score 283
- NR0B1 (Nuclear receptor subfamily 0 group B member 1): listed by MetaLinksDB; metabolite binding; score 363
- NR0B2 (Nuclear receptor subfamily 0 group B member 2): listed by MetaLinksDB; metabolite binding; score 339
- NR1H2 (Oxysterols receptor LXR-beta): listed by MetaLinksDB; metabolite binding; score 464
- NR1H3 (Oxysterols receptor LXR-alpha): listed by MetaLinksDB; metabolite binding; score 443
- NR1H4 (Bile acid receptor): listed by MetaLinksDB; metabolite binding; score 517
- NR1I2 (Nuclear receptor subfamily 1 group I member 2): listed by MetaLinksDB; metabolite binding; score 351
- NR1I3 (Nuclear receptor subfamily 1 group I member 3): listed by MetaLinksDB; metabolite binding; score 557; metabolite inhibition
- NR2C1 (Nuclear receptor subfamily 2 group C member 1): listed by MetaLinksDB; metabolite binding; score 390
- NR2C2 (Nuclear receptor subfamily 2 group C member 2): listed by MetaLinksDB; metabolite binding; score 390
- NR2E1 (Nuclear receptor subfamily 2 group E member 1): listed by MetaLinksDB; metabolite binding; score 459
- NR2F1 (COUP transcription factor 1): listed by MetaLinksDB; metabolite binding; score 393
- NR2F2 (COUP transcription factor 2): listed by MetaLinksDB; metabolite binding; score 393
- NR2F6 (Nuclear receptor subfamily 2 group F member 6): listed by MetaLinksDB; metabolite binding; score 393
- NR3C1 (Glucocorticoid receptor): listed by MetaLinksDB; metabolite binding; score 433
- NR3C2 (Mineralocorticoid receptor): listed by MetaLinksDB; metabolite binding; score 283
- NR6A1 (Nuclear receptor subfamily 6 group A member 1): listed by MetaLinksDB; metabolite binding; score 432
- PGR (Progesterone receptor): listed by MetaLinksDB; metabolite binding; score 283
- PPARD (Peroxisome proliferator-activated receptor delta): listed by MetaLinksDB; metabolite binding; score 370
- PPARG (Peroxisome proliferator-activated receptor gamma): listed by MetaLinksDB; metabolite binding; score 970; metabolite activation
- RARA (Retinoic acid receptor alpha): listed by MetaLinksDB; metabolite activation; metabolite binding; score 963
- RARB (Retinoic acid receptor beta): listed by MetaLinksDB; metabolite activation; metabolite binding; score 984
- RARG (Retinoic acid receptor gamma): listed by MetaLinksDB; metabolite activation; metabolite binding; score 976
- THRA (Thyroid hormone receptor alpha): listed by MetaLinksDB; metabolite binding; score 349
- THRB (Thyroid hormone receptor beta): listed by MetaLinksDB; metabolite binding; score 358